Type: protein
Organism: Homo sapiens

Targets:
1. [this protein] up-regulates [this protein] by phosphorylation at Tyr159. PMID 15988018
2. [this protein] up-regulates RPTOR by phosphorylation at Thr908; target in mTORC1. PMID 22356909
3. [this protein] up-regulates mTORC1 (complex) by phosphorylation. PMID 22356909

Regulator: CILK1
Identifier: Q9UPZ9
Protein name: Serine/threonine-protein kinase ICK